Reaction: indole-5,6-quinone-2-carboxylate + H2O2 = 5,6-dihydroxyindole-2-carboxylate + O2
Mass and charge balanced.
Compounds:
- indole-5,6-quinone-2-carboxylate (MNXM6292; chebi:177869), C9H4NO4, charge -1, SMILES O=C([O-])C1=CC2=CC(=O)C(=O)C=C2N1
- H2O2 (MNXM732620; chebi:16240), H2O2, charge 0, SMILES [H]OO[H]
- 5,6-dihydroxyindole-2-carboxylate (MNXM726107; chebi:16875), C9H6NO4, charge -1, SMILES O=C([O-])C1=CC2=CC(O)=C(O)C=C2N1
- O2 (MNXM735438; chebi:15379), O2, charge 0, SMILES O=O

The same reaction in each source database:
- BiGG: Hydrogen peroxide + 5,6-indolequinone-2-carboxylate = O2 O2 + 5,6-Dihydroxyindole-2-carboxylate
- VMH: O2 + 5,6-dihydroxyindole-2-carboxylate => Hydrogen peroxide + 5,6-indolequinone-2-carboxylate

Names: Tyrosinase

Source identifiers: BiGG RE3201C, VMH RE3201C
MetaNetX MNXR103829
